Reduced, fatty acid beta oxidation leads to Increase, Liver steatosis
Key event relationship 3215, AOP-Wiki
Upstream event: Reduced, fatty acid beta oxidation
Downstream event: Increase, Liver steatosis

Part of:
- NFE2/Nrf2 repression to steatosis (AOP 232)